D-Glutamine and D-glutamate metabolism in Pseudomonas putida
Subsystem of Nogales2020 - Genome-scale metabolic network of Pseudomonas putida (iJN1462) (BioModels BIOMD0000001093), a genome-scale metabolic model of Pseudomonas putida. It holds 6 reactions and 7 genes.
The model assigns no subsystems; reactions are grouped by the KEGG pathway of their KEGG reaction, so a group may be only a fragment of its pathway.

- L-Glutamine + H2O => L-Glutamate + Ammonium in the periplasm. Glutaminase (EC 6.3.5.2, 4.3.3.6, 6.3.5.5, 1.4.7.1, 6.3.5.4, 3.5.1.2, 6.3.4.2, 1.4.1.13, 3.5.1.38), encoded by ansB [PP_2453]. Rhea 15892, 15889; KEGG R00256; MetaNetX MNXR100030.
- D-Glutamate <=> L-Glutamate in the cytosol. Glutamate racemase (EC 5.1.1.3), encoded by murI [PP_0736]. Rhea 12813, 12814; KEGG R00260; MetaNetX MNXR100288.
- L-Glutamate + H2O + NAD+ <=> 2-Oxoglutarate + H+ + NADH + Ammonium in the cytosol. Glutamate dehydrogenase  NAD (EC 1.4.1.3, 1.4.1.2, 1.4.1.4), encoded by gdhB [PP_2080]. Rhea 15135, 15136; KEGG R00243; MetaNetX MNXR100085.
- L-Glutamate + H2O + NADP+ <=> 2-Oxoglutarate + H+ + NADPH + Ammonium in the cytosol. Glutamate dehydrogenase (NADP) (EC 1.4.1.13, 1.4.1.3, 1.4.1.4), encoded by gdhA [PP_0675]. Rhea 11613, 11614; KEGG R00248; MetaNetX MNXR100086.
- L-Alanine + ATP + UDP-N-acetylmuramate => ADP + H+ + Phosphate + UDP-N-acetylmuramoyl-L-alanine in the cytosol. UDP-N-acetylmuramoyl-L-alanine synthetase (EC 6.3.2.8), encoded by murC [PP_1338] or mpl [PP_0547]. Rhea 23372, 23374; KEGG R03193; MetaNetX MNXR141024.
- ATP + D-Glutamate + UDP-N-acetylmuramoyl-L-alanine => ADP + H+ + Phosphate + UDP-N-acetylmuramoyl-L-alanyl-D-glutamate in the cytosol. UDP-N-acetylmuramoyl-L-alanyl-D-glutamate synthetase (EC 6.3.2.9), encoded by murD [PP_1335]. Rhea 16430, 16429; KEGG R02783; MetaNetX MNXR105038.

Genes: gdhB, gdhA, ansB, murI, murD, murC, mpl